Organism: Homo sapiens

Regulation collected from pathway and interaction resources:
1. MARK4 (MAP/microtubule affinity-regulating kinase 4) acts on [this gene product] [HINT, HPRD, IntAct, PhosphoPoint, SPIKE; PMID 14594945, 14676191, 17145710]
2. BRSK1 (Serine/threonine-protein kinase BRSK1) activates [this gene product] [PhosphoSite, SIGNOR, iPTMnet; PMID 19648910, 24942739]
3. PLK1 (Serine/threonine-protein kinase PLK1) activates [this gene product] [HPRD, PhosphoPoint, SPIKE, Wang; PMID 10191277, 16189514]
4. CDK5RAP2 (CDK5 regulatory subunit-associated protein 2) activates [this gene product] [SIGNOR, Wang; PMID 17959831]
5. NUMA1 (Nuclear mitotic apparatus protein 1) activates [this gene product] [SIGNOR; PMID 11956313]
6. NUP62 (Nuclear pore glycoprotein p62) activates [this gene product] [SIGNOR; PMID 24107630]
7. TUBGCP2+TUBGCP3+TUBGCP4+TUBGCP5+TUBGCP6 complex activates [this gene product] [SIGNOR; PMID 31862189]
8. Signalling regulators without a cited paper, each acts on [this gene product]: CDK2 [PhosphoSite, iPTMnet]
9. Phosphorylation at Ser80 by CDK2 [PhosphoSite]
10. Phosphorylation at Ser131 by BRSK1 [PhosphoSite, SIGNOR; PMID 19648910]
11. Phosphorylation at Ser385 by BRSK1 [PhosphoSite]
12. Binding partners, no direction known: BRCA1 [BioGRID, HINT, HPRD, SPIKE; PMID 22262852, 11691781, 15367667, 24289923, 9789027, 16713569, 17171639]; CPAP [HPRD, SPIKE, Wang; PMID 11003675, 16713569]; HSP90AA1 [BioGRID, Wang; PMID 10225950]; KRT18 [HPRD, MPPI; PMID 10444072]; KRT19 [HPRD, MPPI; PMID 10444072]; MZT1 [HINT, IntAct; PMID 20360068, 26496610, 33961781, 35078983]; MZT2B [HINT, IntAct, SPIKE; PMID 20360068, 29568061, 33961781]; NDE1 [HPRD, Wang; PMID 11163258]; NEDD1 [HINT, Wang; PMID 26496610, 33961781, 35271311]; PCNT [HPRD, Wang; PMID 12221128]; PIK3R1 [HPRD, SPIKE; PMID 7592789, 16713569]; PXN [HPRD, SPIKE; PMID 10840040, 11950600, 16713569]; RACGAP1 [HPRD, SPIKE; PMID 11942621, 16713569]; TUBA1B [HINT, HPRD; PMID 38609661, 11082048]; TUBA3C [HPRD, SPIKE; PMID 11082048, 16189514]; TUBB4B [HPRD, Wang; PMID 14594945]; [this gene product] [DIP, HINT, IntAct, Lit-BM-17; PMID 18388201, 29568061, 31862189, 33355144, 35078983, 35271311, 38305685, 38609661]; TUBGCP3 [HINT, HPRD, SPIKE; PMID 26496610, 27015882, 29568061, 31862189, 33355144, 35078983, 35271311, 38305685, 38609661, 9566969, 16189514]; TUBGCP4 [HINT, HPRD; PMID 21725292, 26496610, 27015882, 29568061, 31862189, 33355144, 35078983, 35271311, 38305685, 38609661, 10562286]

Intercellular roles and location: intracellular

Target: TUBG1
Identifier: P23258
Protein name: Tubulin gamma-1 chain